EC 3.4.11.2: membrane alanyl aminopeptidase (BRENDA) (part 1 of 21)
Reaction: Release of an N-terminal amino acid, Xaa-/-Yaa- from a peptide, amide or arylamide. Xaa is preferably Ala, but may be most amino acids including Pro (slow action). When a terminal hydrophobic residue is followed by a prolyl residue, the two may be released as an intact Xaa-Pro dipeptide
Class: Hydrolases > Acting on peptide bonds (peptidases) > Aminopeptidases
Synonyms: More, aminopeptidase M, aminopeptidase N, particle-bound aminopeptidase, amino-oligopeptidase, alanine aminopeptidase, aminopeptidase, microsomal, alanyl aminopeptidase, alanine-specific aminopeptidase, EC 3.4.1. 2, aminopeptidase M II, L-alanine aminopeptidase, CD13, leucine aminopeptidase, LAP, Alpha-aminoacylpeptide hydrolase, APN1, APN2, CryIA(C) receptor, GP 130, GP150, Leukemia antigen CD13, Lys-AP, Lysyl aminopeptidase, Membrane glycoprotein H11, Membrane protein p161, Microsomal aminopeptidase, Myeloid plasma membrane glycoprotein CD13, dipeptidase, Ape, AAP, EC 3.4.1.2, APN, aminopeptidase N/CD13, APN/CD13, extracellular aminopeptidase, L,(L/D)-aminopeptidase, puromycin-insensitive neutral aminopeptidase, APN-PI, aminopeptidase N3, APN3, plant aminopeptidase N, APase2, aminopeptidase N type 1, Cl--activated aminopeptidase, APAse D, aminopeptidase D, mAAP, Cys-Gly-dipeptidase, cysteinyl-glycinase, p146 type II alveolar epithelial cell antigen, PepN, APN96, basic aminopeptidase, AlaAP, neutral aminopeptidase, alanyl-aminopeptidase, aminopeptidase-N, Aap1', Aap 1' aminopeptidase, Aap1 aminopeptidase, alanine/arginine aminopeptidase, APN-1, microsomal leucine aminopeptidase, LeuAP M, AP-N, beta-alanyl aminopeptidase, membrane alanyl-aminopeptidase, p146, p161, ePepN, amino-peptidase N, ENPEP, peptidase N, lap3, DP, Ap1, Ap2, M1 alanine aminopeptidase, NmAPN, ANPEP, membrane alanyl aminopeptidase N
BRENDA pathways: glutathione metabolism
KEGG pathways: Glutathione metabolism
MetaCyc pathways: 4-hydroxy-2-nonenal detoxification; gamma-glutamyl cycle; glutathione degradation (DUG pathway)

Protein:
- Sus scrofa, Homo sapiens, Torpedo marmorata, Lactococcus lactis, Rattus norvegicus, Bombyx mori, Oryctolagus cuniculus, Lymantria dispar, Escherichia coli, Novosphingobium capsulatum, Novosphingobium capsulatum IFO 12533, Cavia porcellus, Ovis aries, Citrullus lanatus subsp. vulgaris, Lactobacillus delbrueckii, Latilactobacillus curvatus, Pseudomonas aeruginosa, Streptococcus thermophilus, Bos taurus, Mizuhopecten yessoensis, Gallus gallus, Manduca sexta, Drosophila melanogaster, Epiphyas postvittana, Heliothis virescens, Plutella xylostella, Tenebrio molitor, Capra hircus, Eimeria tenella, Caenorhabditis elegans, Heterodera glycines, Mus musculus, Streptomyces sp., Streptomyces sp. TH-4, Spodoptera litura, Pseudomonas aeruginosa NCTC 10662, Felis catus, Neisseria meningitidis, Plasmodium falciparum [Delange 1971, Luciani 1998, Schalk 1994, Menrad 1993, O'Callaghan B.; Synguelakis 1994, Terashima 1995, Lalu 1986, Exterkate 1992, Tate 1985, Gros 1985, Erickson 1983, Kozak 1982, Huang 1997, McClellan 1980, Sj¸str¸m 1978, Hua 1998, Feracci 1980, Gray 1977, Maroux 1973, Wachsmuth 1966a, Kim 1976, Wachsmuth 1966b, Olsen 1988, Tokioka-Terao 1984, Wojnarowska 1975]
- further papers [Tomita 1994, Watt 1989, Lee 1996, Malfroy 1989, Yang 1993, Yoshimoto 1988, McCaman 1982, Noble 2000, Byun 2001, Grembecka 2003, Bauvois 2003, Acartuerk 2001, Bernkop-Schnurch 2001, Barth 2005, Jankiewicz 2003, Lendeckel 2004, Iturrioz 2004, Atsumi 2005, Thielitz 2004, Riemann 2005, Saitoh 2006, Lee 2005, Migita 2006, Fontijn 2006, Shim 2004]
- further papers [Umetsu 2003, Xu 2005, Sihn 2006, Stephens 2004, Turner 2004, Adang 2004, Gabrilovac 2004, Chang 2005, Kehlen 2004, Cowburn 2006, Roecken 2005, Mabjeesh 2005, Jamadar 2003, Mina-Osorio 2005, Mina-Osorio 2006a, Fetterer 2005, Kunii 2005, Zhao 2005, Bauvois 2006, Masler 2004, Witek 2004, Ichimura 2006, Krstanovic 2006, Kasman 2005, Reinhold 2007]
- further papers [Albrecht 2006, Bank 2007, Thielitz 2007, Flipo 2007, Banegas 2006, Garde 2007, Hatanaka 2007, Buehler 2006, Yang 2007, Budatha 2007, Demaegdt 2006, Vanderheyden 2006, Kawamura 2007, Surowiak 2006, Ito 2006, Gomez 2006, Miki 2007, von Wallbrunn 2008, Shang 2008a, Zhu 2007, Mina-Osorio 2006b, de Gortari 2007, Axen 2007, John 2008, Gera 2006]
- further papers [Wulfaenger 2008, Rangel 2007, Kaur 2007, Zaytsev 2008, Yang 2008, Uehara 2009, Li 2008, Shim 2008, Grzywa 2008, Wang 2008, Tu 2008, Shang 2008b, Shang 2009, Li 2009a, Li 2009b, Mawrin 2009, Timofeeva 2008, Morikawa 2009, Morikawa 2008a, Morikawa 2008b, Holdt 2008, Ansorge 2009, Kawai 2009, Stankovic 2008, Zhang 2008b]

References:
[Delange 1971] Delange, R.J.; Smith, E.L. Leucine aminopeptidase and other N-terminal exopeptidases (1971), The Enzymes, 2nd Ed. (Boyer, P. D. , Lardy, H. , Myrbäck, K. , eds. ), 3, 81-118.
[Luciani 1998] Luciani, N.; Marie-Claire, C.; Ruffet, E.; Beaumont, A.; Roques, B.P.; Fournie-Zaluski, M.C. Characterization of Glu350 as a critical residue involved in the N-terminal amine binding site of aminopeptidase N (EC 3.4.11.2): insights into its mechanism of action (1998), Biochemistry, 37, 686-692.
[Schalk 1994] Schalk, C.; d'Orchymont, H.; Jauch, M.F.; Tarnus, C. 3-Amino-2-tetralone derivatives: novel potent and selective inhibitors of aminopeptidase-M (EC 3.4.11.2) (1994), Arch. Biochem. Biophys., 311, 42-46.
[Menrad 1993] Menrad, A.; Speicher, D.; Wacker, J.; Herlyn, M. Biochemical and functional characterization of aminopeptidase N expressed by human melanoma cells (1993), Cancer Res., 53, 1450-1455.
[O'Callaghan B.; Synguelakis 1994] O'Callaghan B.; Synguelakis, M.; Le Gal La Salle, G.; Morel,N. Characterization of aminopeptidase N from Torpedo marmorata kidney (1994), Biol. Cell., 81, 121-130.
[Terashima 1995] Terashima, H.; Bunnett, N.W. Purification and characterization of aminopeptidase M from muscle and mucosa of the pig intestine (1995), J. Gastroenterol., 30, 696-704.
[Lalu 1986] Lalu, K.; Lampelo, S.; Vanha-Perttula, T. Characterization of three aminopeptidases purified from maternal serum (1986), Biochim. Biophys. Acta, 873, 190-197.
[Exterkate 1992] Exterkate, F.A.; De Jong.M.; De Veer G.J.C.M.; Baankreis, R. Location and characterization of aminopeptidase N in Lactococcus lactis subsp. cremoris HP (1992), Appl. Microbiol. Biotechnol., 37, 46-54.
[Tate 1985] Tate, S.S. Microvillus membrane peptidases that catalyze hydrolysis of cysteinylglycine and its derivatives (1985), Methods Enzymol., 113, 471-484.
[Gros 1985] Gros, C.; Giros, B.; Schwartz, J.C. Identification of aminopeptidase M as an enkephalin-inactivating enzyme in rat cerebral membranes (1985), Biochemistry, 24, 2179-2185.
[Erickson 1983] Erickson, R.H.; Kim, Y.S. Interaction of purified brush-border membrane aminopeptidase N and dipeptidyl peptidase IV with lectin-sepharose derivatives (1983), Biochim. Biophys. Acta, 743, 37-42.
[Kozak 1982] Kozak, E.M.; Tate, S.S. Glutathione-degrading enzymes of microvillus membranes (1982), J. Biol. Chem., 257, 6322-6327.
[Huang 1997] Huang, K.; Takahara, S.; Kinouchi, T.; Takeyama, M.; Ishida, T.; Ueyama, H.; Nishi, K.; Ohkubo, I. Alanyl aminopeptidase from human seminal plasma: purification, characterization, and immunohistochemical localization in the male genital tract (1997), J. Biochem., 122, 779-787.
[McClellan 1980] McClellan, J.B.; Garner, C.W. Purification and properties of human intestine alanine aminopeptidase (1980), Biochim. Biophys. Acta, 613, 160-167.
[Sj¸str¸m 1978] Sj¸str¸m, H.; Noren, O.; Jeppesen, L.; Staun, M.; Svensson, B.; Christiansen, L. Purification of different amphiphilic forms of a microvillus aminopeptidase from pig small intestine using immunoadsorbent chromatography (1978), Eur. J. Biochem., 88, 503-511.
[Hua 1998] Hua, G.; Tsukamoto, K.; Taguchi, R.; Tomita, M.; Miyajima, S.; Ikezawa, H. Characterization of aminopeptidase N from the brush border membrane of the larvae midgut of silkworm, Bombyx mori as a zinc enzyme [published erratum appears in Biochim Biophys Acta 1998 Sep 8;1387(1-2):486 (1998), Biochim. Biophys. Acta, 1383, 301-310.
[Feracci 1980] Feracci, H.; Maroux, S. Rabbit intestinal aminopeptidase N. Purification and molecular properties (1980), Biochim. Biophys. Acta, 599, 448-463.
[Gray 1977] Gray, G.M.; Santiago, N.A. Intestinal surface amino-oligopeptidases. I. Isolation of two weight isomers and their subunits from rat brush border (1977), J. Biol. Chem., 252, 4922-4928.
[Maroux 1973] Maroux, S.; Louvard, D.; Baratti, J. The aminopeptidase from hog intestinal brush border (1973), Biochim. Biophys. Acta, 321, 282-295.
[Wachsmuth 1966a] Wachsmuth, E.D.; Fritze, I.; Pfleiderer, G. An aminopeptidase occurring in pig kidney. I. An improved method of preparation. Physical and enzymic properties (1966), Biochemistry, 5, 169-174.
[Kim 1976] Kim, Y.S.; Brophy, E.J. Rat intestinal brush border membrane peptidases. I. Solubilization, purification, and physicochemical properties of two different forms of the enzyme (1976), J. Biol. Chem., 251, 3199-3205.
[Wachsmuth 1966b] Wachsmuth, E.D.; Fritze, I.; Pfleiderer, G. An aminopeptidase occurring in pig kidney. II. A study on the mechanism of the hydrolysis (1966), Biochemistry, 5, 175-182.
[Olsen 1988] Olsen, J.; Cowell, G.M.; Konigshofer, E.; Danielsen, E.M.; Moller, J.; Laustsen, L.; Hansen, O.C.; Welinder, K.G.; Engberg, J.; Hunziker, W.; Spiess, M.; Sj¸str¸m, H.; Noren, O. Complete amino acid sequence of human intestinal aminopeptidase N as deduced from cloned cDNA (1988), FEBS Lett., 238, 307-314.
[Tokioka-Terao 1984] Tokioka-Terao, M.; Hiwada, K.; Kokubu, T. Purification and characterization of aminopeptidase N from human plasma (1984), Enzyme, 32, 65-75.
[Wojnarowska 1975] Wojnarowska, F.; Gray, G.M. Intestinal surface peptide hydrolases: identification and characterization of three enzymes from rat brush border (1975), Biochim. Biophys. Acta, 403, 147-160.
[Tomita 1994] Tomita, M.; Obara, H.; Takesue, Y.; Tamura, H.O.; Miyajima, S.; Taguchi, R.; Ikezawa, H. The interaction of human serum albumin in the native and fully reduced states with apolipoprotein E, serum amyloid protein and very low density lipoproteins from human plasma (1994), Int. J. Biochem., 26, 977-986.
[Watt 1989] Watt, V.M.; Yip, C.C. Amino acid sequence deduced from a rat kidney cDNA suggests it encodes the Zn-peptidase aminopeptidase N (1989), J. Biol. Chem., 264, 5480-5487.
[Lee 1996] Lee, M.K.; You, T.H.; Young, B.A.; Cotrill, J.A.; Valaitis, A.P.; Dean, D.H. Aminopeptidase N purified from gypsy moth brush border membrane vesicles is a specific receptor for Bacillus thuringiensis CryIAc toxin (1996), Appl. Environ. Microbiol., 62, 2845-2849.
[Malfroy 1989] Malfroy, B.; Kado-Fong, H.; Gros, C.; Giros, B.; Schwartz, J.C.; Hellmiss, R. Molecular cloning and amino acid sequence of rat kidney aminopeptidase M: a member of a super family of zinc-metallohydrolases (1989), Biochem. Biophys. Res. Commun., 161, 236-241.
[Yang 1993] Yang, X.F.; Milhiet, P.E.; Gaudoux, F.; Crine, P.; Boileau, G. Complete sequence of rabbit kidney aminopeptidase N and mRNA localization in rabbit kidney by in situ hybridization (1993), Biochem. Cell Biol., 71, 278-287.
[Yoshimoto 1988] Yoshimoto, T.; Tamesa, Y.; Gushi, K.; Murayama, N.; Tsuru, D. An aminopeptidase N from Escherichia coli HB1010: Purification and demonstration that the enzyme possesses arylamidase and peptidase activities (1988), Agric. Biol. Chem., 52, 217-225.
[McCaman 1982] McCaman, M.T.; Villarejo, M.R. Structured and catalytic properties of peptidase N from Escherichia coli K-12 (1982), Arch. Biochem. Biophys., 213, 384-394.
[Noble 2000] Noble, F.; Luciani, N.; Da Nacimento, S.; Lai-Kuen, R.; Bischoff, L.; Chen, H.; Fournie-Zaluski, M.C.; Roques, B.P. Binding propeties of a highly potent and selecive iodinated aminopeptidase N inhibitor appropriate for radioautography (2000), FEBS Lett., 467, 81-86.
[Byun 2001] Byun, T; Tang, M.; Sloma, A.; Brown, K.M.; Marumoto, C.; Fujii, M.; Blinkovsky, A.M. Aminopeptidase from Sphingomonas capsulata (2001), J. Biol. Chem., 276, 17902-17907.
[Grembecka 2003] Grembecka, J.; Mucha, A.; Cierpicki, T.; Kafarski, P. The most potent organophosphorus inhibitors of leucine aminopeptidase. Structure-based design, chemistry, and activity (2003), J. Med. Chem., 46, 2641-2655.
[Bauvois 2003] Bauvois, B.; Puiffe, M.L.; Bongui, J.B.; Paillat, S.; Monneret, C.; Dauzonne, D. Synthesis and biological evaluation of novel flavone-8-acetic acid derivatives as reversible inhibitors of aminopeptidase N/CD13 (2003), J. Med. Chem., 46, 3900-3913.
[Acartuerk 2001] Acartuerk, F.; Parlatan, Z.I.; Saracoglu, O.F. Comparison of vaginal aminopeptidase enzymatic activities in various animals and in humans (2001), J. Pharm. Pharmacol., 53, 1499-1504.
[Bernkop-Schnurch 2001] Bernkop-Schnurch, A.; Zarti, H.; Walker, G.F. Thiolation of polycarbophil enhances its inhibition of intestinal brush border membrane bound aminopeptidase N (2001), J. Pharm. Sci., 90, 1907-1914.
[Barth 2005] Barth, A.; Siekel, P.; Sedlarova, E.; Valent, A.; Tokhtaeva, E. Study of immobilized and extracellular aminopeptidases of watermelon (2005), Acta Histochem., 107, 253-259.
[Jankiewicz 2003] Jankiewicz, U.; Bielawski, W. The properties and functions of bacterial aminopeptidases (2003), Acta Microbiol. Pol., 52, 217-231.
[Lendeckel 2004] Lendeckel, U.; Bukowska, A.; Laettig, J.H.; Brandt, W. Alanyl-aminopeptidases in human T cells. Structures and functions (2004), Aminopeptidases in Biology and Disease (Hooper, N. M. ; Lendechel, U. , eds. ), 2, 201-227.
[Iturrioz 2004] Iturrioz, X.; Reaux-Le Goazigo, A.; Llorens-Cortes, C. Aminopeptidase inhibitors as anti-hypertensive drugs (2004), Aminopeptidases in Biology and Disease (Hooper, N. M. ; Lendechel, U. , eds. ), 2, 229-250.
[Atsumi 2005] Atsumi, S.; Mizuno, E.; Hara, H.; Nakanishi, K.; Kitami, M.; Miura, N.; Tabunoki, H.; Watanabe, A.; Sato, R. Location of the Bombyx mori aminopeptidase N type 1 binding site on Bacillus thuringiensis Cry1Aa toxin (2005), Appl. Environ. Microbiol., 71, 3966-3977.
[Thielitz 2004] Thielitz, A.; Bukowska, A.; Wolke, C.; Vetter, R.; Lendeckel, U.; Wrenger, S.; Hashimoto, Y.; Ansorge, S.; Gollnick, H.; Reinhold, D. Identification of extra- and intracellular alanyl aminopeptidases as new targets to modulate keratinocyte growth and differentiation (2004), Biochem. Biophys. Res. Commun., 321, 795-801.
[Riemann 2005] Riemann, D.; Tcherkes, A.; Hansen, G.H.; Wulfaenger, J.; Blosz, T.; Danielsen, E.M. Functional co-localization of monocytic aminopeptidase N/CD13 with the Fc gamma receptors CD32 and CD64 (2005), Biochem. Biophys. Res. Commun., 331, 1408-1412.
[Saitoh 2006] Saitoh, Y.; Koizumi, K.; Minami, T.; Sekine, K.; Sakurai, H.; Saiki, I. A derivative of aminopeptidase inhibitor (BE15) has a dual inhibitory effect of invasion and motility on tumor and endothelial cells (2006), Biol. Pharm. Bull., 29, 709-712.
[Lee 2005] Lee, J.; Shim, J.S.; Jung, S.A.; Lee, S.T.; Kwon, H.J. N-hydroxy-2-(naphthalene-2-ylsulfanyl)-acetamide, a novel hydroxamic acid-based inhibitor of aminopeptidase N and its anti-angiogenic activity (2005), Bioorg. Med. Chem. Lett., 15, 181-183.
[Migita 2006] Migita, K.; Nishimura, T. Purification and characterization of a Cl--activated aminopeptidase from bovine skeletal muscle (2006), Biosci. Biotechnol. Biochem., 70, 1110-1117.
[Fontijn 2006] Fontijn, D.; Duyndam, M.C.; van Berkel, M.P.; Yuana, Y.; Shapiro, L.H.; Pinedo, H.M.; Broxterman, H.J.; Boven, E. CD13/Aminopeptidase N overexpression by basic fibroblast growth factor mediates enhanced invasiveness of 1F6 human melanoma cells (2006), Br. J. Cancer, 94, 1627-1636.
[Shim 2004] Shim, J.S.; Lee, H.S.; Shin, J.; Kwon, H.J. Psammaplin A, a marine natural product, inhibits aminopeptidase N and suppresses angiogenesis in vitro (2004), Cancer Lett., 203, 163-169.
[Umetsu 2003] Umetsu, H.; Arai, M.; Ota, T.; Kudo, R.; Sugiura, H.; Ishiyama, H.; Sasaki, K. Purification and properties of an aminopeptidase from the mid-gut gland of scallop (Patinopecten yessoensis) (2003), Comp. Biochem. Physiol. B, 136B, 935-942.
[Xu 2005] Xu, W.; Li, Q. Progress in the development of aminopeptidase N (APN/CD13) inhibitors (2005), Curr. Med. Chem., 5, 281-301.
[Sihn 2006] Sihn, G.; Savary, K.; Michaud, A.; Fournie-Zaluski, M.C.; Roques, B.P.; Corvol, P.; Gasc, J.M. Aminopeptidase N during the ontogeny of the chick (2006), Differentiation, 74, 119-128.
[Stephens 2004] Stephens, E.; Sugars, J.; Maslen, S.L.; Williams, D.H.; Packman, L.C.; Ellar, D.J. The N-linked oligosaccharides of aminopeptidase N from Manduca sexta: site localization and identification of novel N-glycan structures (2004), Eur. J. Biochem., 271, 4241-4258.
[Turner 2004] Turner, A.J. Membrane alanyl aminopeptidase (2004), Handbook of Proteolytic Enzymes (Barrett, J. ; Rawlings, N. D. ; Woessner, J. F. , eds. ), 1, 289-294.
[Adang 2004] Adang, M.J. Insect aminopeptidase N (2004), Handbook of Proteolytic Enzymes (Barrett, J. ; Rawlings, N. D. ; Woessner, J. F. , eds. ), 1, 296-299.
[Gabrilovac 2004] Gabrilovac, J.; Cupic, B.; Breljak, D.; Zekusic, M.; Boranic, M. Expression of CD13/aminopeptidase N and CD10/neutral endopeptidase on cultured human keratinocytes (2004), Immunol. Lett., 91, 39-47.
[Chang 2005] Chang, Y.W.; Chen, S.C.; Cheng, E.C.; Ko, Y.P.; Lin, Y.C.; Kao, Y.R.; Tsay, Y.G.; Yang, P.C.; Wu, C.W.; Roffler, S.R. CD13 (aminopeptidase N) can associate with tumor-associated antigen L6 and enhance the motility of human lung cancer cells (2005), Int. J. Cancer, 116, 243-252.
[Kehlen 2004] Kehlen, A.; Geisler, M.; Olsen, J.; Sablotzki, A.; Langner, J.; Riemann, D. IL-10 and TGF-beta differ in their regulation of aminopeptidase N/CD13 expression in monocytes (2004), Int. J. Mol. Med., 13, 877-882.
[Cowburn 2006] Cowburn, A.S.; Sobolewski, A.; Reed, B.J.; Deighton, J.; Murray, J.; Cadwallader, K.A.; Bradley, J.R.; Chilvers, E.R. Aminopeptidase N (CD13) regulates tumor necrosis factor-alpha-induced apoptosis in human neutrophils (2006), J. Biol. Chem., 281, 12458-12467.
[Roecken 2005] Roecken, C.; Licht, J.; Roessner, A.; Carl-McGrath, S. Canalicular immunostaining of aminopeptidase N (CD13) as a diagnostic marker for hepatocellular carcinoma (2005), J. Clin. Pathol., 58, 1069-1075.
[Mabjeesh 2005] Mabjeesh, S.J.; Gal-Garber, O.; Milgram, J.; Feuermann, Y.; Cohen-Zinder, M.; Shamay, A. Aminopeptidase N gene expression and abundance in caprine mammary gland is influenced by circulating plasma peptide (2005), J. Dairy Sci., 88, 2055-2064.
[Jamadar 2003] Jamadar, V.K.; Jamdar, S.N.; Dandekar, S.P.; Harikumar, P. Purification and characterization of aminopeptidase from chicken intestine (2003), J. Food Sci., 68, 438-443.
[Mina-Osorio 2005] Mina-Osorio, P.; Ortega, E. Aminopeptidase N (CD13) functionally interacts with FcgammaRs in human monocytes (2005), J. Leukocyte Biol., 77, 1008-1017.
[Mina-Osorio 2006a] Mina-Osorio, P.; Shapiro, L.H.; Ortega, E. CD13 in cell adhesion: aminopeptidase N (CD13) mediates homotypic aggregation of monocytic cells (2006), J. Leukocyte Biol., 79, 719-730.
[Fetterer 2005] Fetterer, R.H.; Miska, K.B.; Barfield, R.C. Partial purification and characterization of an aminopeptidase from Eimeria tenella (2005), J. Parasitol., 91, 1280-1286.
[Kunii 2005] Kunii, R.; Nemoto, E.; Kanaya, S.; Tsubahara, T.; Shimauchi, H. Expression of CD13/aminopeptidase N on human gingival fibroblasts and up-regulation upon stimulation with interleukin-4 and interleukin-13 (2005), J. Periodontal Res., 40, 138-146.
[Zhao 2005] Zhao, G.M.; Zhou, G.H.; Tian, W.; Xu, X.L.; Wang, Y.L.; Luo, X. Changes of alanyl aminopeptidase activity and free amino acid contents in biceps femoris during processing of Jinhua ham (2005), Meat Sci., 71, 612-619.
[Bauvois 2006] Bauvois, B.; Dauzonne, D. Aminopeptidase-N/CD13 (EC 3.4.11.2) inhibitors: chemistry, biological evaluations, and therapeutic prospects (2006), Med. Res. Rev., 26, 88-130.
[Masler 2004] Masler, E.P. Comparison of alanine aminopeptidase activities in Heterodera glycines and Caenorhabditis elegans (2004), Nematology, 6, 223-229.
[Witek 2004] Witek, B.; Ochwanowska, E.; Kolataj, A.; Krol, T.; Baranowska, D.; Rafay, J. Insulin-induced changes of proteolytic activity of the lysosomal enzymes (2004), Neuroendocrinol. Lett., 25, 83-86.
[Ichimura 2006] Ichimura, E.; Yamada, M.; Nishikawa, K.; Abe, F.; Nakajima, T. Immunohistochemical expression of aminopeptidase N (CD13) in human lung squamous cell carcinomas, with special reference to bestatin adjuvant therapy (2006), Pathol. Int., 56, 296-300.
[Krstanovic 2006] Krstanovic, M.; Brgles, M.; Halassy, B.; Frkanec, R.; Vrdoljak, A.; Branovic, K.; Tomasic, J.; Benedetti, F. Purification and characterization of L,(L/D)-aminopeptidase from guinea pig serum (2006), Prep. Biochem. Biotechnol., 36, 175-195.
[Kasman 2005] Kasman, L.M. CD13/aminopeptidase N and murine cytomegalovirus infection (2005), Virology, 334, 1-9.
[Reinhold 2007] Reinhold, D.; Biton, A.; Goihl, A.; Pieper, S.; Lendeckel, U.; Faust, J.; Neubert, K.; Bank, U.; Taeger, M.; Ansorge, S.; Brocke, S. Dual inhibition of dipeptidyl peptidase IV and aminopeptidase N suppresses inflammatory immune responses (2007), Ann. N. Y. Acad. Sci., 1110, 402-409.
[Albrecht 2006] Albrecht, S.; Defoin, A.; Salomon, E.; Tarnus, C.; Wetterholm, A.; Haeggstroem, J.Z. Synthesis and structure activity relationships of novel non-peptidic metallo-aminopeptidase inhibitors (2006), Bioorg. Med. Chem., 14, 7241-7257.
[Bank 2007] Bank, U.; Tadje, J.; Taeger, M.; Wolke, C.; Bukowska, A.; Ittenson, A.; Reinhold, D.; Helmuth, M.; Ansorge, S.; Shakespeare, A.; Vieth, M.; Malfertheiner, P.; Naumann, M.; Lendeckel, U. Inhibition of alanyl-aminopeptidase on CD4+CD25+ regulatory T-cells enhances expression of FoxP3 and TGF-beta1 and ameliorates acute colitis in mice (2007), Int. J. Mol. Med., 20, 483-492.
[Thielitz 2007] Thielitz, A.; Reinhold, D.; Vetter, R.; Bank, U.; Helmuth, M.; Hartig, R.; Wrenger, S.; Wiswedel, I.; Lendeckel, U.; Kaehne, T.; Neubert, K.; Faust, J.; Zouboulis, C.C.; Ansorge, S.; Gollnick, H. Inhibitors of dipeptidyl peptidase IV and aminopeptidase N target major pathogenetic steps in acne initiation (2007), J. Invest. Dermatol., 127, 1042-1051.
[Flipo 2007] Flipo, M.; Beghyn, T.; Leroux, V.; Florent, I.; Deprez, B.P.; Deprez-Poulain, R.F. Novel selective inhibitors of the zinc plasmodial aminopeptidase PfA-M1 as potential antimalarial agents (2007), J. Med. Chem., 50, 1322-1334.
[Banegas 2006] Banegas, I.; Prieto, I.; Vives, F.; Alba, F.; de Gasparo, M.; Segarra, A.B.; Hermoso, F.; Duran, R.; Ramirez, M. Brain aminopeptidases and hypertension (2006), J. Renin Angiotensin Aldosterone Syst., 7, 129-134.
[Garde 2007] Garde, S.V.; Forte, A.J.; Ge, M.; Lepekhin, E.A.; Panchal, C.J.; Rabbani, S.A.; Wu, J.J. Binding and internalization of NGR-peptide-targeted liposomal doxorubicin (TVT-DOX) in CD13-expressing cells and its antitumor effects (2007), Anticancer Drugs, 18, 1189-1200.
[Hatanaka 2007] Hatanaka, T.; Arima, J.; Uraji, M.; Uesugi, Y.; Iwabuchi, M. Characterization, cloning, sequencing, and expression of an aminopeptidase N from Streptomyces sp. TH-4 (2007), Appl. Microbiol. Biotechnol., 74, 347-356.
[Buehler 2006] Buehler, A.; van Zandvoort, M.A.; Stelt, B.J.; Hackeng, T.M.; Schrans-Stassen, B.H.; Bennaghmouch, A.; Hofstra, L.; Cleutjens, J.P.; Duijvestijn, A.; Smeets, M.B.; de Kleijn, D.P.; Post, M.J.; de Muinck, E.D. cNGR: a novel homing sequence for CD13/APN targeted molecular imaging of murine cardiac angiogenesis in vivo (2006), Arterioscler. Thromb. Vasc. Biol., 26, 2681-2687.
[Yang 2007] Yang, E.; Shim, J.S.; Woo, H.J.; Kim, K.W.; Kwon, H.J. Aminopeptidase N/CD13 induces angiogenesis through interaction with a pro-angiogenic protein, galectin-3 (2007), Biochem. Biophys. Res. Commun., 363, 336-341.
[Budatha 2007] Budatha, M.; Meur, G.; Kirti, P.B.; Dutta Gupta, A. Characterization of Bacillus thuringiensis Cry toxin binding novel GPI anchored aminopeptidase from fat body of the moth Spodoptera litura (2007), Biotechnol. Lett., 29, 1651-1657.
[Demaegdt 2006] Demaegdt, H.; Lenaerts, P.J.; Swales, J.; De Backer, J.P.; Laeremans, H.; Le, M.T.; Kersemans, K.; Vogel, L.K.; Michotte, Y.; Vanderheyden, P.; Vauquelin, G. Angiotensin AT4 receptor ligand interaction with cystinyl aminopeptidase and aminopeptidase N: [125I]angiotensin IV only binds to the cystinyl aminopeptidase apo-enzyme (2006), Eur. J. Pharmacol., 546, 19-27.
[Vanderheyden 2006] Vanderheyden, P.M.; Demaegdt, H.; Swales, J.; Lenaerts, P.J.; De Backer, J.P.; Vogel, L.K.; Vauquelin, G. Synergistic inhibition of the enzymatic activity of aminopeptidase N by divalent metal ion chelators (2006), Fundam. Clin. Pharmacol., 20, 613-619.
[Kawamura 2007] Kawamura, J.; Shimada, Y.; Kitaichi, H.; Komoto, I.; Hashimoto, Y.; Kaganoi, J.; Miyake, M.; Yamasaki, S.; Kondo, K.; Imamura, M. Clinicopathological significance of aminopeptidase N/CD13 expression in human gastric carcinoma (2007), Hepatogastroenterology, 54, 36-40.
[Surowiak 2006] Surowiak, P.; Drag, M.; Materna, V.; Suchocki, S.; Grzywa, R.; Spaczy?ski, M.; Dietel, M.; Oleksyszyn, J.; Zabel, M.; Lage, H. Expression of aminopeptidase N/CD13 in human ovarian cancers (2006), Int. J. Gynecol. Cancer, 16, 1783-1788.
[Ito 2006] Ito, K.; Nakajima, Y.; Onohara, Y.; Takeo, M.; Nakashima, K.; Matsubara, F.; Ito, T.; Yoshimoto, T. Crystal structure of aminopeptidase N (proteobacteria alanyl aminopeptidase) from Escherichia coli and conformational change of methionine 260 involved in substrate recognition (2006), J. Biol. Chem., 281, 33664-33676.
[Gomez 2006] Gomez, I.; Arenas, I.; Benitez, I.; Miranda-Rios, J.; Becerril, B.; Grande, R.; Almagro, J.C.; Bravo, A.; Soberon, M. Specific epitopes of domains II and III of Bacillus thuringiensis Cry1Ab toxin involved in the sequential interaction with cadherin and aminopeptidase-N receptors in Manduca sexta (2006), J. Biol. Chem., 281, 34032-34039.
[Miki 2007] Miki, T.; Takegami, Y.; Okawa, K.; Muraguchi, T.; Noda, M.; Takahashi, C. The reversion-inducing cysteine-rich protein with Kazal motifs (RECK) interacts with membrane type 1 matrix metalloproteinase and CD13/aminopeptidase N and modulates their endocytic pathways (2007), J. Biol. Chem., 282, 12341-12352.
[von Wallbrunn 2008] von Wallbrunn, A.; Waldeck, J.; Hoeltke, C.; Zuehlsdorf, M.; Mesters, R.; Heindel, W.; Schaefers, M.; Bremer, C. In vivo optical imaging of CD13/APN-expression in tumor xenografts (2008), J. Biomed. Opt., 13, 011007.
[Shang 2008a] Shang, L.; Maeda, T.; Xu, W.; Kishioka, S. Evaluation of a novel aminopeptidase N inhibitor, in vitro, using two assay systems (2008), J. Enzyme Inhib. Med. Chem., 23, 198-205.
[Zhu 2007] Zhu, Y.; Huang, L.; Luo, X.; Sun, H.; Ran, D.; Zhang, K.; Zheng, M.; Zhou, K.; Liu, W. Irradiation injury temporarily induces enhancement of APN/CD13 peptidase activity on aorta-gonads-mesonephros (AGM)-derived stromal cells (2007), J. Huazhong Univ. Sci. Technol. Med. Sci., 27, 145-148.
[Mina-Osorio 2006b] Mina-Osorio, P.; Shapiro, L.H.; Ortega, E. CD13 in cell adhesion: aminopeptidase N (CD13) mediates homotypic aggregation of monocytic cells (2006), J. Leukoc. Biol., 79, 719-730.
[de Gortari 2007] de Gortari, P.; Vargas, M.A.; Martinez, A.; Garcia-Vazquez, A.I.; Uribe, R.M.; Chavez-Gutierrez, L.; Magdaleno, V.; Boileau, G.; Charli, J.L.; Joseph-Bravo, P. Stage-specific modulation of neprilysin and aminopeptidase N in the limbic system during kindling progression (2007), J. Mol. Neurosci., 33, 252-261.
[Axen 2007] Axen, A.; Andersson, H.; Lindeberg, G.; Roennholm, H.; Kortesmaa, J.; Demaegdt, H.; Vauquelin, G.; Karlen, A.; Hallberg, M. Small potent ligands to the insulin-regulated aminopeptidase (IRAP)/AT(4) receptor (2007), J. Pept. Sci., 13, 434-444.
[John 2008] John, H.; John, S.; Forssmann, W.G. Kinetic studies on aminopeptidase M-mediated degradation of human hemorphin LVV-H7 and its N-terminally truncated products (2008), J. Pept. Sci., 14, 797-803.
[Gera 2006] Gera, L.; Fortin, J.; Adam, A.; Stewart, J.M.; Marceau, F. Discovery of a dual-function peptide that combines aminopeptidase N inhibition and kinin B1 receptor antagonism (2006), J. Pharmacol. Exp. Ther., 317, 300-308.
[Wulfaenger 2008] Wulfaenger, J.; Niedling, S.; Riemann, D.; Seliger, B. Aminopeptidase N (APN)/CD13-dependent CXCR4 downregulation is associated with diminished cell migration, proliferation and invasion (2008), Mol. Membr. Biol., 25, 72-82.
[Rangel 2007] Rangel, R.; Sun, Y.; Guzman-Rojas, L.; Ozawa, M.G.; Sun, J.; Giordano, R.J.; Van Pelt, C.S.; Tinkey, P.T.; Behringer, R.R.; Sidman, R.L.; Arap, W.; Pasqualini, R. Impaired angiogenesis in aminopeptidase N-null mice (2007), Proc. Natl. Acad. Sci. USA, 104, 4588-4593.
[Kaur 2007] Kaur, R.; Agrawal, N.; Bhatnagar, R. Purification and characterization of aminopeptidase N from Spodoptera litura expressed in Sf21 insect cells (2007), Protein Expr. Purif., 54, 267-274.
[Zaytsev 2008] Zaytsev, A.V.; Anderson, R.J.; Bedernjak, A.; Groundwater, P.W.; Huang, Y.; Perry, J.D.; Orenga, S.; Roger-Dalbert, C.; James, A. Synthesis and testing of chromogenic phenoxazinone substrates for beta-alanyl aminopeptidase (2008), Org. Biomol. Chem., 6, 682-692.
[Yang 2008] Yang, L.E.; Sandberg, M.B.; Can, A.D.; Pihakaski-Maunsbach, K.; McDonough, A.A. Effects of dietary salt on renal Na+ transporter subcellular distribution, abundance, and phosphorylation status (2008), Am. J. Physiol. Renal Physiol., 295, F1003-F1016.
[Uehara 2009] Uehara, N.; Fujita, M.; Shimizu, T. Colorimetric assay of aminopeptidase N activity based on inhibition of the disassembly of gold nano-composites conjugated with a thermo-responsive copolymer (2009), Anal. Sci., 25, 267-273.
[Li 2008] Li, S.H.; Li, G.; Huang, H.M.; Xiong, F.; Liu, C.M.; Tu, G.G. The synthesis and preliminary activity assay in vitro of peptide-like derivatives as APN inhibitors (2008), Arch. Pharm. Res., 31, 1231-1239.
[Shim 2008] Shim, J.S.; Park, H.M.; Lee, J.; Kwon, H.J. Global and focused transcriptional profiling of small molecule aminopeptidase N inhibitor reveals its mechanism of angiogenesis inhibition (2008), Biochem. Biophys. Res. Commun., 371, 99-103.
[Grzywa 2008] Grzywa, R.; Oleksyszyn, J. First synthesis of alpha-aminoalkyl-(N-substituted)thiocarbamoyl-phosphinates: inhibitors of aminopeptidase N (APN/CD13) with the new zinc-binding group (2008), Bioorg. Med. Chem. Lett., 18, 3734-3736.
[Wang 2008] Wang, Q.; Chen, M.; Zhu, H.; Zhang, J.; Fang, H.; Wang, B.; Xu, W. Design, synthesis, and QSAR studies of novel lysine derives as amino-peptidase N/CD13 inhibitors (2008), Bioorg. Med. Chem., 16, 5473-5481.
[Tu 2008] Tu, G.; Li, S.; Huang, H.; Li, G.; Xiong, F.; Mai, X.; Zhu, H.; Kuang, B.; Xu, W.F. Novel aminopeptidase N inhibitors derived from 1,3,4-thiadiazole scaffold (2008), Bioorg. Med. Chem., 16, 6663-6668.
[Shang 2008b] Shang, L.; Wang, Q.; Fang, H.; Mu, J.; Wang, X.; Yuan, Y.; Wang, B.; Xu, W. Novel 3-phenylpropane-1,2-diamine derivates as inhibitors of aminopeptidase N (APN) (2008), Bioorg. Med. Chem., 16, 9984-9990.
[Shang 2009] Shang, L.; Fang, H.; Zhu, H.; Wang, X.; Wang, Q.; Mu, J.; Wang, B.; Kishioka, S.; Xu, W. Design, synthesis and SAR studies of tripeptide analogs with the scaffold 3-phenylpropane-1,2-diamine as aminopeptidase N/CD13 inhibitors (2009), Bioorg. Med. Chem., 17, 2775-2784.
[Li 2009a] Li, X.; Wang, J.; Li, J.; Wu, J.; Li, Y.; Zhu, H.; Fan, R.; Xu, W. Novel aminopeptidase N inhibitors derived from antineoplaston AS2-5 (Part I) (2009), Bioorg. Med. Chem., 17, 3053-3060.
[Li 2009b] Li, X.; Wang, Y.; Wu, J.; Li, Y.; Wang, Q.; Xu, W. Novel aminopeptidase N inhibitors derived from antineoplaston AS2-5 (Part II) (2009), Bioorg. Med. Chem., 17, 3061-3071.
[Mawrin 2009] Mawrin, C.; Wolke, C.; Haase, D.; Krueger, S.; Firsching, R.; Keilhoff, G.; Paulus, W.; Gutmann, D.H.; Lal, A.; Lendeckel, U. Reduced activity of CD13/aminopeptidase N (APN) in aggressive meningiomas is associated with increased levels of SPARC (2009), Brain Pathol., 20, 200-210.
[Timofeeva 2008] Timofeeva, N.M.; Egorova, V.V.; Nikitina, A.A.; Dmitrieva, J.V. Delayed effects of the terms of separation of rat pups from lactating females and low-protein diet on enzyme activity in digestive and non-digestive organs (2008), Bull. Exp. Biol. Med., 145, 676-679.
[Morikawa 2009] Morikawa, T.; Xie, H.; Wang, T.; Matsuda, H.; Yoshikawa, M. Acylated flavonol bisdesmosides, sinocrassosides A3-A7 and B3, with aminopeptidase N inhibitory activity from Sinocrassula indica (2009), Chem. Biodivers., 6, 411-420.
[Morikawa 2008a] Morikawa, T.; Xie, H.; Wang, T.; Matsuda, H.; Yoshikawa, M. Bioactive constituents from Chinese natural medicines. XXXII. aminopeptidase N and aldose reductase inhibitors from Sinocrassula indica: structures of sinocrassosides B4, B5, C1, and D1-D3 (2008), Chem. Pharm. Bull., 56, 1438-1444.
[Morikawa 2008b] Morikawa, T.; Funakoshi, K.; Ninomiya, K.; Yasuda, D.; Miyagawa, K.; Matsuda, H.; Yoshikawa, M. Medicinal foodstuffs. XXXIV. Structures of new prenylchalcones and prenylflavanones with TNF-alpha and aminopeptidase N inhibitory activities from Boesenbergia rotunda (2008), Chem. Pharm. Bull., 56, 956-962.
[Holdt 2008] Holdt, B.; Peters, E.; Nagel, H.R.; Steiner, M. An automated assay of urinary alanine aminopeptidase activity (2008), Clin. Chem. Lab. Med., 46, 537-540.
[Ansorge 2009] Ansorge, S.; Bank, U.; Heimburg, A.; Helmuth, M.; Koch, G.; Tadje, J.; Lendeckel, U.; Wolke, C.; Neubert, K.; Faust, J.; Fuchs, P.; Reinhold, D.; Thielitz, A.; Taeger, M. Recent insights into the role of dipeptidyl aminopeptidase IV (DPIV) and aminopeptidase N (APN) families in immune functions (2009), Clin. Chem. Lab. Med., 47, 253-261.
[Kawai 2009] Kawai, M.; Araragi, K.; Shimizu, Y.; Hara, Y. Identification of placental leucine aminopeptidase and triton-slowed aminopeptidase N in serum of pregnant women (2009), Clin. Chim. Acta, 400, 37-41.
[Stankovic 2008] Stankovic, M.; Vlahovic, P.; Avramovic, V.; Todorovic, M. Distribution of dipeptidyl peptidase IV in patients with chronic tonsillitis (2008), Clin. Vaccine Immunol., 15, 794-798.
[Zhang 2008b] Zhang, X.; Xu, W. Aminopeptidase N (APN/CD13) as a target for anti-cancer agent design (2008), Curr. Med. Chem., 15, 2850-2865.